Mir434 (MGI:MGI:3619405)
Organism: Mus musculus
Type: Gene Ontology causal activity model

Annotated activities:
- Mir434 acts causally upstream of or within sensory perception of sound [expression pattern: PMID 23646144]
- Mir434 acts causally upstream of or within cellular response to leukemia inhibitory factor [expression pattern: PMID 20439489]
- Mir434 acts causally upstream of or within long-term synaptic potentiation [expression pattern: PMID 25858512]
- Mir434 acts causally upstream of or within cellular hyperosmotic salinity response [direct assay: PMID 17028171]